Candidate Homo sapiens genes, from OCR of the figure and alias matching: BIN2, ACE, TAM, TH, AN, WAS

Caption: Molecular regulation mechanism of exogenous EBR improving potato drought resistance in BR signaling pathway and ABA metabolic pathway. Red and green denoted high and low relative expression, respectively.
Paper: Physiological and Comparative Transcriptome Analysis Reveals the Mechanism by Which Exogenous 24-Epibrassinolide Application Enhances Drought Resistance in Potato (Solanum tuberosum L.). Hao Zheng, et al. Antioxidants (Basel). 2022 Sep;11(9):1701. PMC9495798, F9
Pathway figure: Physiological and Comparative Transcriptome Analysis Reveals the Mechanism by Which Exogenous 24-Epibrassinolide Application Enhances Drought Resistance in Potato (Solanum tuberosum L.)
